D-glycero-D-manno-heptose 7-phosphate biosynthesis in Salmonella gallinarum (strain 287/91 / NCTC 13346)

Class: Carbohydrate biosynthesis

Sub-pathway: D-glycero-alpha-D-manno-heptose 7-phosphate and D-glycero-beta-D-manno-heptose 7-phosphate from sedoheptulose 7-phosphate
Step 1 of 1: Phosphoheptose isomerase, gene gmhA (SG0321), UniProt B5R5Q7, EC 5.3.1.28
  2 D-sedoheptulose 7-phosphate = D-glycero-alpha-D-manno-heptose 7-phosphate + D-glycero-beta-D-manno-heptose 7-phosphate [RHEA:27489]
  Cofactors: Zn(2+)
  Location: Cytoplasm
  Evidence for the pathway: by sequence model
